Organism: Streptococcus sanguinis (strain SK36)

Sub-pathway: AMP from ADP
Step 1 of 1: Adenylate kinase, gene adk (SSA_0128), UniProt A3CK85, EC 2.7.4.3
  AMP + ATP = 2 ADP [RHEA:12973]
  Location: Cytoplasm
  Evidence for the pathway: by sequence model

Sub-pathway: AMP from adenine
Step 1 of 1: Adenine phosphoribosyltransferase, gene apt (SSA_1421), UniProt A3CNR3, EC 2.4.2.7
  AMP + diphosphate = 5-phospho-alpha-D-ribose 1-diphosphate + adenine [RHEA:16609]
  Location: Cytoplasm
  Evidence for the pathway: by sequence model

Pathway: AMP biosynthesis via salvage pathway (purine metabolism) in Streptococcus sanguinis (strain SK36).
